A drug group

Name of this drug group: Oxeladin
KEGG drug group DG01086

Members
  D08310  Oxeladin (INN)
  D01576  Oxeladin citrate (JAN)
  D09818  Oxeladin tannate (JAN)

Comment
  ATC code: R05DB09
